precondylocarpine acetate (cpd38292) in ModelSEED biochemistry

formula C23H27N2O4, charge 1; SMILES C/C=C1/C=[N+]2CCc3c([nH]c4ccccc34)[C@@](COC(C)=O)(C(=O)OC)[C@H]1CC2; InChIKey YCGQEMDBJBQBSW-ISNKGDJGSA-N

Synonyms: (5E,6S,7S)-7-(acetoxymethyl)-5-ethylidene-7-(methoxycarbonyl)-1,2,5,6,7,8-hexahydro-3,6-ethanoazonino[5,4-b]indol-3-ium

MetaCyc CPD-21551; ChEBI 142769

Formed in:
- O2 + O-acetyl-15alpha-stemmadenine <=> H2O2 + precondylocarpine acetate (rxn54499)
- NADP + dihydroprecondylocarpine acetate <=> NADPH + H+ + precondylocarpine acetate (rxn54500)